Pathway figure: Schematic illustrates that inhibition of GLUT1 results in an increase in the tumor OXPHOS pathway, leading to excessive production of ROS, which subsequently promotes TNFAlpha-mediated cell death
Paper: Nanomedicine-driven tumor glucose metabolic reprogramming for enhanced cancer immunotherapy. Chenwei Jiang, et al. Acta Pharm Sin B. 2025 Jun;15(6). PMC12254754, F2
Text mining of the figure suggests these Homo sapiens genes: CXCR3, CXCL9, CXCL10

Caption: The schematic illustrates that inhibition of GLUT1 results in an increase in the tumor OXPHOS pathway, leading to excessive production of ROS, which subsequently promotes TNFα-mediated cell death. Additionally, the inhibition of MCT4 alleviates the acidic TME and enhances T cell infiltration and immune attack by increasing the expression of CXCL9/CXCL10 through the ROS/NF-κB signaling pathway
